# PI regulon

Organism: Arabidopsis thaliana
Source: AGRIS AtRegNet

Activated targets (3):
- SUP (AT3G23130), C2H2 and C2HC zinc fingers superfamily protein: direct
- AP3 (AT3G54340), K-box region and MADS-box transcription factor family protein: direct
- NAP (AT1G69490), NAC-like, activated by AP3/PI: direct

Repressed targets (1):
- AP1 (AT1G69120), K-box region and MADS-box transcription factor family protein: direct

Regulator gene: AT5G20240, K-box region and MADS-box transcription factor family protein
